Current Status of Immunotherapy for Lung Cancer and Future Perspectives
Current Status of Immunotherapy for Lung Cancer and Future Perspectives. Ho Cheol Kim, et al. Tuberc Respir Dis (Seoul). 2020 Jan;83(1):14-19. PMC6953488, F2

. Mechanism of action of immune checkpoint inhibitors. (A) PD-1/PD-L1 pathway to suppress the immune response. (B) Immunothearpy blockade PD-1/PD-L1 pathway and activate immune response. PD-1: programmed death-1; PD-L1: programmed death-ligand 1.

Text mining of the figure suggests these Homo sapiens genes: PDCD1, CD274
